A KEGG ortholog group

[Functional classification]
KEGG Orthology (KO) > Not Included in Pathway or Brite > Unclassified: metabolism > Enzymes with EC numbers
Enzymes > 2. Transferases > 2.3  Acyltransferases > 2.3.2  Aminoacyltransferases > 2.3.2.5  this ortholog

Name of this ortholog: glutaminyl-peptide cyclotransferase
KEGG ortholog K22757
Symbol: QCT, qpcT
EC: 2.3.2.5

[Genes in model organisms]
Arabidopsis thaliana (thale cress): QC
Oryza sativa japonica (Japanese rice): 4339848

[Cross-references]
COG: COG3823
GO: 0016603

[References]
Ohkama-Ohtsu N et al. A gamma-glutamyl transpeptidase-independent pathway of glutathione catabolism to glutamate via 5-oxoproline in Arabidopsis. Plant Physiol 148:1603-13 (2008) doi:10.1104/pp.108.125716
